Compound: Protein N(tau)-methyl-L-histidine
KEGG compound C04087
Also called: Protein N-tele-methyl-L-histidine

Properties
- Formula: C8H10N4O2R2

Reactions
- S-Adenosyl-L-methionine + Protein histidine <=> S-Adenosyl-L-homocysteine + Protein N(tau)-methyl-L-histidine (R02627, EC 2.1.1.85)

Comment
- Generic compound in reaction hierarchy

Cross-references
- PubChem: 6779
